A pathway in Pan troglodytes.

Interactions (the order is not curated; it follows the arrows of the diagram):
1. GNA13 -> ARHGEF1
2. ARHGEF1 -> RHOA
3. RHOA -> RTKN:PKN1:RHPN2:MYBPH:CIT:ROCK1:ROCK2 complex
4. RHOA -> DIAPH1 + PIP4K2A
5. RHOA -> Activated Rho A (with PIK3R2)
6. RTKN:PKN1:RHPN2:MYBPH:CIT:ROCK1:ROCK2 complex -> Contraction & Actin-Myosin Interaction, Focal Adhesion Stress Fiber Contraction (with (PPP1CB, MYL1); dashed line)
7. DIAPH1 -> PFN1 (dashed line)
8. PFN1 -> Actin Polymerization (dashed line)
9. Activated Rho A -> (ARHGDIB, ARHGDIG)
10. (ARHGDIB, ARHGDIG) -> CDC42
11. CDC42 -> TNK2
12. CDC42 -> (WASL, WAS)
13. CDC42 -> IQGAP2:IQGAP1:PIK3CD:PIK3CB:PAK3:MAP3K4:PIK3CA:RPS6KB1 complex
14. CIT -> Cytokinesis (dashed line)
15. PIP4K2A -> Actin Polymerization (dashed line)
16. CYFIP1 -> Membrane Ruffling (dashed line)
17. SH3RF1 -> MAPK10
18. MAPK10 -> Anti-Apoptotic
19. ARHGDIG -> RAC1
20. RAC1 -> (CYFIP1, SH3RF1, PIP4K2A)
21. RAC1 -> LIMK1 (dashed line)
22. RAC1 -> IQGAP2:IQGAP1:PIK3CD:PIK3CB:PAK3:MAP3K4:PIK3CA:RPS6KB1 complex
23. LIMK1 -> CFL1
24. WAS -> CALM1
25. CALM1 -> Actin Polymerization Filopodia Formation (dashed line)
26. PAK3 -> Stress Fiber Disappearance (dashed line)
27. (CFL2, CFL1) -| Disassembly of Actin (dashed line)
28. IQGAP2 -> Actin Reorganization Cell-Cell Adhesion

Genes and proteins (38): RTKN, PKN1, CFL2, RHPN2, RHOA, PFN1, ARHGEF1, CYFIP1, GNA13, IQGAP2, IQGAP1, PIK3CD, ARHGDIB, PIK3CB, SH3RF1, LIMK1, MYBPH, RAC1, TNK2, PAK3, PIP4K2A, MAPK10, CALM1, WASL, PIK3R2, PPP1CB, WAS, MAP3K4, MYL1, CIT, ARHGDIG, ROCK1, DIAPH1, PIK3CA, CDC42, RPS6KB1, ROCK2, CFL1

This is the pathway: G13 signaling pathway
Pan troglodytes pathway, WikiPathways WP945
This pathway was inferred from Homo sapiens pathway WP524 (r95116)] with a 100.0% conversion rate.
Classified as: G protein mediated signaling pathway via Galpha12/Galpha13 family; G protein mediated signaling pathway

The G13 subunit is an alpha unit of heterotrimeric G proteins that regulates cell processes through the use of guanine nucleotide exchange factors. G13 regulates actin cytoskeletal remodeling in cells and is essential for receptor tyrosine kinase-induced migration of fibroblast and endothelial cells.

Source: Wikipedia

References:
- Neves SR et al. (2002) G protein pathways. Science. PMID 12040175